Organism: Staphylothermus marinus (strain ATCC 43588 / DSM 3639 / JCM 9404 / F1)

Sub-pathway: (S)-dihydroorotate from bicarbonate
Step 2 of 3: Aspartate carbamoyltransferase catalytic subunit, gene pyrB (Smar_0601), UniProt A3DM48, EC 2.1.3.2
  carbamoyl phosphate + L-aspartate = N-carbamoyl-L-aspartate + phosphate + H(+) [RHEA:20013]
  Function: Catalyzes the condensation of carbamoyl phosphate and aspartate to form carbamoyl aspartate and inorganic phosphate, the committed step in the de novo pyrimidine nucleotide biosynthesis pathway.
  Evidence for the pathway: by sequence model

Sub-pathway: UMP from orotate
Step 1 of 2: Orotate phosphoribosyltransferase, gene pyrE (Smar_0602), UniProt A3DM49, EC 2.4.2.10
  orotidine 5'-phosphate + diphosphate = orotate + 5-phospho-alpha-D-ribose 1-diphosphate [RHEA:10380]
  Cofactors: Mg(2+)
  Function: Catalyzes the transfer of a ribosyl phosphate group from 5-phosphoribose 1-diphosphate to orotate, leading to the formation of orotidine monophosphate (OMP).
  Evidence for the pathway: by sequence model

Pathway: UMP biosynthesis via de novo pathway (pyrimidine metabolism) in Staphylothermus marinus (strain ATCC 43588 / DSM 3639 / JCM 9404 / F1).
